Complex: 6-phosphofructo-2-kinase/fructose-2,6-biphosphatase 4 complex
Organism: Homo sapiens
Complex Portal accession: CPX-1996
Also called: PFK-2:FDPase-2; 6PF-2-K:Fru-2,6-P2ASE testis isozyme; PF2K-Pase4 complex
Assembly: Homodimer

Catalyzes the synthesis and degradation of fructose 2,6-bisphosphate, therefore required for both glycolysis and gluconeogenesis. Regulated in the long term at the transcriptional level but the acute response may be controlled by phosphorylation.

Gene Ontology: 6-phosphofructo-2-kinase activity (GO:0003873); glycolytic process (GO:0006096); gluconeogenesis (GO:0006094); fructose-2,6-bisphosphate 2-phosphatase activity (GO:0004331); fructose 2,6-bisphosphate metabolic process (GO:0006003); 6-phosphofructo-2-kinase/fructose-2,6-biphosphatase 1 complex (GO:0043540)

Components:
PFKFB4 (6-phosphofructo-2-kinase/fructose-2,6-bisphosphatase 4, UniProt Q16877), 2 copies

EC: 2.7.1.105, 3.1.3.46
Rhea reactions: RHEA:15653, RHEA:17289
Reactome: R-HSA-71799
Evidence: biological system reconstruction evidence based on paralogy evidence used in manual assertion (ECO:0005546)
References: PMID 15581487